Regulon: PsrA regulon
Organism: Idiomarina loihiensis L2TR
Source: RegPrecise 3
Regulator type: Transcription factor
Regulation mode: repressor
Size: 9 genes in 7 operons
Method: comparative genomics reconstruction; positions are relative to the first gene's start codon
Biological process: Fatty acid degradation
Effector: Oleate
Regulator family: TetR
Regulator locus tag: IL0918
Regulog: PsrA - Alteromonadales

Regulated operons:
- IL1963. Site: GTTTAAACAAGCGTTTAAAT at -62 (score 5.5). Genes: IL1963: Acyl-CoA dehydrogenase (EC 1.3.99.3).
- fadB-fadA. Site: ATTCAAACGCATGTTTAAAT at -133 (score 5.8). Genes: fadB (IL0011): Enoyl-CoA hydratase (EC 4.2.1.17) / Delta(3)-cis-delta(2)-trans-enoyl-CoA isomerase (EC 5.3.3.8) / 3-hydroxyacyl-CoA dehydrogenase (EC 1.1.1.35) / 3-hydroxybutyryl-CoA epimerase (EC 5.1.2.3); fadA (IL0010): 3-ketoacyl-CoA thiolase (EC 2.3.1.16) @ Acetyl-CoA acetyltransferase (EC 2.3.1.9).
- ldh. Site: TGATAAACGCCCGTTTAAAT at -110 (score 5). Genes: ldh (IL1314): Leucine dehydrogenase (EC 1.4.1.9).
- fadH1. Site: AATTAAACACCCGTTTAAAA at -104 (score 5.7). Genes: fadH1 (IL1748): 2,4-dienoyl-CoA reductase [NADPH] (EC 1.3.1.34).
- fadE2. Site: ATTCAAACGCCCGTTCAATT at -97 (score 5). Genes: fadE2 (IL1665): Acyl-CoA dehydrogenase, short-chain specific (EC 1.3.99.2).
- psrA-fadE1. Site: GATTAAACGCATGTTTAAAT at -38 (score 5.3). Genes: psrA (IL0918): Predicted transcriptional regulator for fatty acid degradation PsrA, TetR family; fadE1 (IL0917): Acyl-CoA dehydrogenase, short-chain specific (EC 1.3.99.2).
- IL0656. Site: AATCAAACAGTCGTTTAAAT at -30 (score 5.7). Genes: IL0656: putative acyl-CoA thioesterase, TesB family.
